Pathway figure: Multiple pathways mediate the inflammatory injury of CORT induced cell death
Paper: Corticosterone effects induced by stress and immunity and inflammation: mechanisms of communication. Jingyu Xu, et al. Front Endocrinol (Lausanne). 2025;16(NA). PMC11965140, F6
Possible Homo sapiens genes, matched automatically to the figure's text: CORT, DLL1, AXL, TLR4, SOCS1, SOCS3, MYC, TFEB, MERTK, GAS6, PROS1, DLL4, NLRP3, GSDMD, XBP1, ATF6, FBXO11, BCL6

Caption: Multiple pathways mediate the inflammatory injury of CORT induced cell death. Under chronic stress, the sustained action of CORT leads to programmed cell death. This phenomenon indicates an immune imbalance, characterized by the ongoing progression of inflammation. It is associated with the transmission of numerous intracellular stress signals and the subsequent regulation of gene expression. For instance, key signaling pathways such as MAPK, JAK/STAT, Notch, and NF-κB, etc. And some key regulatory proteins such as MERTK, TFEB, etc
